Arsenic (part 2 of 6)
Rattus norvegicus, Comparative Toxicogenomics Database, MeSH D001151

- [Buthionine Sulfoximine co-treated with Arsenic] results in decreased expression of GLRX2 protein (PMID 36528894)
- Acetylcysteine inhibits the reaction [[sodium arsenite results in increased abundance of Arsenic] which results in increased activity of GPT protein] (PMID 32402895)
- [Arsenic co-treated with Buthionine Sulfoximine] results in increased expression of GPT protein (PMID 36528894)
- Bosentan inhibits the reaction [[sodium arsenite results in increased abundance of Arsenic] which results in increased activity of GPT protein] (PMID 33026618)
- diallyl trisulfide inhibits the reaction [Arsenic results in increased activity of GPT protein] (PMID 25062976)
- [Lead co-treated with Cadmium co-treated with Mercury co-treated with Arsenic] results in increased expression of GPT protein (PMID 37676925)
- Melatonin inhibits the reaction [[sodium arsenite results in increased abundance of Arsenic] which results in increased activity of GPT protein] (PMID 38229313)
- nobiletin inhibits the reaction [Arsenic results in increased expression of GPT protein] (PMID 36850985)
- Plant Extracts inhibits the reaction [Arsenic results in increased activity of GPT protein] (PMID 30324125)
- [Selenium co-treated with Zinc] inhibits the reaction [[Lead co-treated with Cadmium co-treated with Mercury co-treated with Arsenic] results in increased expression of GPT protein] (PMID 37676925)
- Selenium inhibits the reaction [[Lead co-treated with Cadmium co-treated with Mercury co-treated with Arsenic] results in increased expression of GPT protein] (PMID 37676925)
- [[sodium arsenite results in increased abundance of Arsenic] co-treated with [Sodium Fluoride results in increased abundance of Fluorides]] results in decreased activity of GPT protein (PMID 33609566)
- [sodium arsenite results in increased abundance of Arsenic] which results in increased activity of GPT protein (PMID 32402895, 33026618, 38229313)
- Succimer inhibits the reaction [[sodium arsenite results in increased abundance of Arsenic] which results in increased activity of GPT protein] (PMID 32402895)
- Zinc inhibits the reaction [[Lead co-treated with Cadmium co-treated with Mercury co-treated with Arsenic] results in increased expression of GPT protein] (PMID 37676925)
- [sodium arsenite results in increased abundance of Arsenic] which results in increased expression of GSDMD protein (PMID 38056122)
- 4,4',4''-(4-propyl-((1)H)-pyrazole-1,3,5-triyl) tris-phenol inhibits the reaction [[sodium arsenite results in increased abundance of Arsenic] which results in increased expression of GSK3B protein] (PMID 35993674)
- IL1RN protein inhibits the reaction [[sodium arsenite results in increased abundance of Arsenic] which results in increased expression of GSK3B protein] (PMID 35993674)
- [sodium arsenite results in increased abundance of Arsenic] which results in increased expression of GSK3B protein (PMID 35993674)
- Acetaminophen promotes the reaction [Arsenic results in decreased activity of GSR protein] (PMID 21219961, 22120977)
- [Arsenic co-treated with Cadmium co-treated with Lead co-treated with Mercury co-treated with Chromium co-treated with Nickel co-treated with Manganese co-treated with Iron] results in decreased activity of GSR protein (PMID 17176674)
- [Arsenic co-treated with quinalphos] results in decreased activity of GSR protein (PMID 32270456)
- diallyl trisulfide inhibits the reaction [Arsenic results in decreased activity of GSR protein] (PMID 25062976)
- fisetin inhibits the reaction [Arsenic results in decreased activity of GSR protein] (PMID 36813806)
- nobiletin inhibits the reaction [Arsenic results in decreased activity of GSR protein] (PMID 36850985)
- Silybin inhibits the reaction [Arsenic results in decreased activity of GSR protein] (PMID 22229868)
- [sodium arsenite results in increased abundance of Arsenic] which affects the expression of GSTK1 mRNA (PMID 33171135)
- [sodium arsenite results in increased abundance of Arsenic] which results in increased expression of GSTK1 mRNA (PMID 33127376)
- [[sodium arsenite results in increased abundance of Arsenic] which co-treated with Zinc deficiency] results in increased expression of H2AX protein (PMID 31542844)
- Melatonin inhibits the reaction [[sodium arsenite results in increased abundance of Arsenic] which results in decreased expression of HMOX1 protein] (PMID 38229313)
- Melatonin promotes the reaction [[sodium arsenite results in increased abundance of Arsenic] which results in increased expression of HMOX1 protein] (PMID 35598369)
- [[sodium arsenite results in increased abundance of Arsenic] which co-treated with Zinc deficiency] results in increased expression of HMOX1 mRNA (PMID 31542844)
- [sodium arsenite results in increased abundance of Arsenic] which results in decreased expression of HMOX1 protein (PMID 38229313)
- [sodium arsenite results in increased abundance of Arsenic] which results in increased expression of HMOX1 mRNA (PMID 31542844)
- Zinc deficiency inhibits the reaction [[sodium arsenite results in increased abundance of Arsenic] which results in increased expression of HMOX1 mRNA] (PMID 31542844)
- fisetin inhibits the reaction [Arsenic results in decreased expression of HSD17B3 mRNA] (PMID 36813806)
- fisetin inhibits the reaction [Arsenic results in decreased expression of HSD3B1 mRNA] (PMID 36813806)
- mecobalamin inhibits the reaction [[sodium arsenite results in increased abundance of Arsenic] which results in increased expression of IFNG protein] (PMID 33739591)
- [sodium arsenite results in increased abundance of Arsenic] which results in increased expression of IFNG protein (PMID 33739591)
- [Arsenic co-treated with Cadmium co-treated with Lead] results in decreased expression of IHH protein (PMID 23604592)
- N-(1,2,3,5,6,7-hexahydro-S-indacen-4-ylcarbamoyl)-4-(2-hydroxy-2-propanyl)-2-furansulfonamide inhibits the reaction [[sodium arsenite results in increased abundance of Arsenic] which results in increased expression of IL18 protein] (PMID 39657381)
- [sodium arsenite results in increased abundance of Arsenic] which results in increased expression of IL18 protein (PMID 38056122, 39657381)
- 4,4',4''-(4-propyl-((1)H)-pyrazole-1,3,5-triyl) tris-phenol inhibits the reaction [[sodium arsenite results in increased abundance of Arsenic] which results in increased expression of IL1A protein] (PMID 35993674)
- [sodium arsenite results in increased abundance of Arsenic] which results in increased expression of IL1A protein (PMID 35993674)
- 4,4',4''-(4-propyl-((1)H)-pyrazole-1,3,5-triyl) tris-phenol inhibits the reaction [[sodium arsenite results in increased abundance of Arsenic] which results in increased expression of IL1B protein] (PMID 35993674)
- Grape Seed Extract inhibits the reaction [Arsenic results in increased expression of IL1B protein] (PMID 24348802)
- N-(1,2,3,5,6,7-hexahydro-S-indacen-4-ylcarbamoyl)-4-(2-hydroxy-2-propanyl)-2-furansulfonamide inhibits the reaction [[sodium arsenite results in increased abundance of Arsenic] which results in increased expression of IL1B protein] (PMID 39657381)
- nobiletin inhibits the reaction [Arsenic results in increased expression of IL1B protein] (PMID 36850985)
- [sodium arsenite results in increased abundance of Arsenic] which results in increased expression of and results in increased secretion of IL1B protein (PMID 39693001)
- [sodium arsenite results in increased abundance of Arsenic] which results in increased expression of IL1B mRNA (PMID 36822304)
- [sodium arsenite results in increased abundance of Arsenic] which results in increased expression of IL1B protein (PMID 35993674, 36822304, 38056122)
- zingerone inhibits the reaction [[sodium arsenite results in increased abundance of Arsenic] which results in increased expression of IL1B mRNA] (PMID 36822304)
- 4,4',4''-(4-propyl-((1)H)-pyrazole-1,3,5-triyl) tris-phenol inhibits the reaction [[sodium arsenite results in increased abundance of Arsenic] which results in increased expression of IL1R1 protein] (PMID 35993674)
- IL1RN protein inhibits the reaction [[sodium arsenite results in increased abundance of Arsenic] which results in increased expression of IL1R1 protein] (PMID 35993674)
- [sodium arsenite results in increased abundance of Arsenic] which results in increased expression of IL1R1 protein (PMID 35993674)
- IL1RN protein inhibits the reaction [[sodium arsenite results in increased abundance of Arsenic] which results in increased phosphorylation of MAPT protein] (PMID 35993674)
- diallyl trisulfide inhibits the reaction [Arsenic results in increased expression of IL6 protein] (PMID 25062976)
- Grape Seed Extract inhibits the reaction [Arsenic results in increased expression of IL6 protein] (PMID 24348802)
- [Lead co-treated with Cadmium co-treated with Mercury co-treated with Arsenic] results in increased expression of IL6 protein (PMID 37676925)
- nobiletin inhibits the reaction [Arsenic results in increased expression of IL6 protein] (PMID 36850985)
- [Selenium co-treated with Zinc] inhibits the reaction [[Lead co-treated with Cadmium co-treated with Mercury co-treated with Arsenic] results in increased expression of IL6 protein] (PMID 37676925)
- Selenium inhibits the reaction [[Lead co-treated with Cadmium co-treated with Mercury co-treated with Arsenic] results in increased expression of IL6 protein] (PMID 37676925)
- [sodium arsenite results in increased abundance of Arsenic] which results in increased expression of IL6 mRNA (PMID 36822304)
- Zinc inhibits the reaction [[Lead co-treated with Cadmium co-treated with Mercury co-treated with Arsenic] results in increased expression of IL6 protein] (PMID 37676925)
- zingerone inhibits the reaction [[sodium arsenite results in increased abundance of Arsenic] which results in increased expression of IL6 mRNA] (PMID 36822304)
- [Arsenic co-treated with Lead] results in increased secretion of INS1 protein (PMID 22354675)
- Exenatide inhibits the reaction [[sodium arsenite results in increased abundance of Arsenic] inhibits the reaction [Glucose results in increased secretion of INS1 protein]] (PMID 39657381)
- N-(1,2,3,5,6,7-hexahydro-S-indacen-4-ylcarbamoyl)-4-(2-hydroxy-2-propanyl)-2-furansulfonamide inhibits the reaction [[sodium arsenite results in increased abundance of Arsenic] inhibits the reaction [Glucose results in increased secretion of INS1 protein]] (PMID 39657381)
- [sodium arsenite results in increased abundance of Arsenic] inhibits the reaction [Glucose results in increased secretion of INS1 protein] (PMID 39657381)
- [sodium arsenite results in increased abundance of Arsenic] inhibits the reaction [Zinc deficiency results in increased expression of INS1 mRNA] (PMID 31542844)
- [sodium arsenite results in increased abundance of Arsenic] inhibits the reaction [Zinc deficiency results in increased secretion of INS1 protein] (PMID 31542844)
- [sodium arsenite results in increased abundance of Arsenic] which results in decreased expression of INS1 mRNA (PMID 31542844)
- [sodium arsenite results in increased abundance of Arsenic] which results in decreased secretion of INS1 protein (PMID 31542844, 39657381)
- Exenatide inhibits the reaction [[sodium arsenite results in increased abundance of Arsenic] which results in increased phosphorylation of IRS1 protein] (PMID 39657381)
- [sodium arsenite results in increased abundance of Arsenic] which results in increased phosphorylation of IRS1 protein (PMID 39657381)
- [sodium arsenite results in increased abundance of Arsenic] which results in decreased expression of KDR protein (PMID 33904385)
- fisetin inhibits the reaction [Arsenic results in decreased expression of LHB protein] (PMID 36813806)
- [sodium arsenite results in increased abundance of Arsenic] which results in decreased expression of LHB protein (PMID 38798119)
- [sodium arsenite results in increased abundance of Arsenic] which results in decreased expression of LYVE1 mRNA (PMID 37999580)
- [sodium arsenite results in increased abundance of Arsenic] which results in decreased expression of LYVE1 protein (PMID 37999580)
- [[sodium arsenite results in increased abundance of Arsenic] co-treated with [Sodium Fluoride results in increased abundance of Fluorides]] results in increased expression of MAP1LC3B mRNA (PMID 31844926)
- [sodium arsenite results in increased abundance of Arsenic] which results in increased expression of MAP1LC3B mRNA (PMID 31844926)
- [sodium arsenite results in increased abundance of Arsenic] which results in decreased expression of MAP2 protein (PMID 35993674)
- Arsenic results in increased phosphorylation of and results in increased activity of MAPK1 protein (PMID 11756236, 15210857)
- O(2)-(2,4-dinitrophenyl) 1-((4-ethoxycarbonyl)piperazin-1-yl)diazen-1-ium-1,2-diolate promotes the reaction [Arsenic results in increased phosphorylation of and results in increased activity of MAPK1 protein] (PMID 15210857)
- O(2)-(2,4-dinitrophenyl) 1-(4-(N,N-diethylcarboxamido)piperazin-1-yl)diazen-1-ium 1,2-diolate promotes the reaction [Arsenic results in increased phosphorylation of and results in increased activity of MAPK1 protein] (PMID 15210857)
- [sodium arsenite results in increased abundance of Arsenic] which results in increased phosphorylation of MAPK1 protein (PMID 35307918)
- [sodium arsenite results in increased abundance of Arsenic] which results in increased expression of MAPK14 mRNA (PMID 36822304)
- zingerone inhibits the reaction [[sodium arsenite results in increased abundance of Arsenic] which results in increased expression of MAPK14 mRNA] (PMID 36822304)
- [sodium arsenite results in increased abundance of Arsenic] which results in increased expression of MAPK15 mRNA (PMID 36822304)
- zingerone inhibits the reaction [[sodium arsenite results in increased abundance of Arsenic] which results in increased expression of MAPK15 mRNA] (PMID 36822304)
- Arsenic results in increased phosphorylation of and results in increased activity of MAPK3 protein (PMID 11756236, 15210857)
- O(2)-(2,4-dinitrophenyl) 1-((4-ethoxycarbonyl)piperazin-1-yl)diazen-1-ium-1,2-diolate promotes the reaction [Arsenic results in increased phosphorylation of and results in increased activity of MAPK3 protein] (PMID 15210857)
- O(2)-(2,4-dinitrophenyl) 1-(4-(N,N-diethylcarboxamido)piperazin-1-yl)diazen-1-ium 1,2-diolate promotes the reaction [Arsenic results in increased phosphorylation of and results in increased activity of MAPK3 protein] (PMID 15210857)
- [sodium arsenite results in increased abundance of Arsenic] which results in increased phosphorylation of MAPK3 protein (PMID 35307918)
- Arsenic results in decreased phosphorylation of and results in decreased activity of MAPK8 protein (PMID 11756236)
- Arsenic results in increased phosphorylation of and results in increased activity of MAPK8 protein (PMID 15210857)
- O(2)-(2,4-dinitrophenyl) 1-((4-ethoxycarbonyl)piperazin-1-yl)diazen-1-ium-1,2-diolate promotes the reaction [Arsenic results in increased phosphorylation of and results in increased activity of MAPK8 protein] (PMID 15210857)
- O(2)-(2,4-dinitrophenyl) 1-(4-(N,N-diethylcarboxamido)piperazin-1-yl)diazen-1-ium 1,2-diolate promotes the reaction [Arsenic results in increased phosphorylation of and results in increased activity of MAPK8 protein] (PMID 15210857)
- Ro 31-8220 inhibits the reaction [Arsenic results in decreased phosphorylation of and results in decreased activity of MAPK8 protein] (PMID 11756236)
- [sodium arsenite results in increased abundance of Arsenic] which results in increased expression of MAPK8 mRNA (PMID 36822304)
- [sodium arsenite results in increased abundance of Arsenic] which results in increased phosphorylation of MAPK8 protein (PMID 35307918)
- zingerone inhibits the reaction [[sodium arsenite results in increased abundance of Arsenic] which results in increased expression of MAPK8 mRNA] (PMID 36822304)
- Arsenic results in decreased phosphorylation of and results in decreased activity of MAPK9 protein (PMID 11756236)
- Arsenic results in increased phosphorylation of and results in increased activity of MAPK9 protein (PMID 15210857)
- O(2)-(2,4-dinitrophenyl) 1-((4-ethoxycarbonyl)piperazin-1-yl)diazen-1-ium-1,2-diolate promotes the reaction [Arsenic results in increased phosphorylation of and results in increased activity of MAPK9 protein] (PMID 15210857)
- O(2)-(2,4-dinitrophenyl) 1-(4-(N,N-diethylcarboxamido)piperazin-1-yl)diazen-1-ium 1,2-diolate promotes the reaction [Arsenic results in increased phosphorylation of and results in increased activity of MAPK9 protein] (PMID 15210857)
- Ro 31-8220 inhibits the reaction [Arsenic results in decreased phosphorylation of and results in decreased activity of MAPK9 protein] (PMID 11756236)
- 4,4',4''-(4-propyl-((1)H)-pyrazole-1,3,5-triyl) tris-phenol inhibits the reaction [[sodium arsenite results in increased abundance of Arsenic] which results in increased phosphorylation of MAPT protein] (PMID 35993674)
- Lithium Chloride inhibits the reaction [[sodium arsenite results in increased abundance of Arsenic] which results in increased phosphorylation of MAPT protein] (PMID 35993674)
- [sodium arsenite results in increased abundance of Arsenic] which results in increased phosphorylation of MAPT protein (PMID 35993674)
- [sodium arsenite results in increased abundance of Arsenic] which results in increased expression of MBP protein (PMID 33739591)
- Melatonin inhibits the reaction [[sodium arsenite results in increased abundance of Arsenic] which results in decreased expression of MCL1 protein] (PMID 38229313)
- [sodium arsenite results in increased abundance of Arsenic] which results in decreased expression of MCL1 protein (PMID 38229313)
- Melatonin inhibits the reaction [[sodium arsenite results in increased abundance of Arsenic] which results in increased expression of MIR34A mRNA] (PMID 38229313)
- [sodium arsenite results in increased abundance of Arsenic] which results in increased expression of MIR34A mRNA (PMID 38229313)
- [sodium arsenite results in increased abundance of Arsenic] which results in decreased expression of MIR425 mRNA (PMID 38056122)
- mecobalamin inhibits the reaction [[sodium arsenite results in increased abundance of Arsenic] which results in increased activity of MMP2 protein] (PMID 33739591)
- [sodium arsenite results in increased abundance of Arsenic] which results in increased activity of MMP2 protein (PMID 33739591)
- [sodium arsenite results in increased abundance of Arsenic] which results in increased expression of MT1 mRNA (PMID 31542844, 33127376)
- Zinc deficiency inhibits the reaction [[sodium arsenite results in increased abundance of Arsenic] which results in increased expression of MT1 mRNA] (PMID 31542844)
- [[sodium arsenite results in increased abundance of Arsenic] which co-treated with Zinc deficiency] results in increased expression of MT2A mRNA (PMID 31542844)
- [sodium arsenite results in increased abundance of Arsenic] which results in increased expression of MT2A mRNA (PMID 31542844)
- Zinc deficiency inhibits the reaction [[sodium arsenite results in increased abundance of Arsenic] which results in increased expression of MT2A mRNA] (PMID 31542844)
- Cyclosporine inhibits the reaction [[sodium arsenite results in increased abundance of Arsenic] which results in decreased expression of MYH6 mRNA] (PMID 33481702)
- [sodium arsenite results in increased abundance of Arsenic] which results in decreased expression of MYH6 mRNA (PMID 33481702)
- Cyclosporine inhibits the reaction [[sodium arsenite results in increased abundance of Arsenic] which results in increased expression of MYH7 mRNA] (PMID 33481702)
- [sodium arsenite results in increased abundance of Arsenic] which results in increased expression of MYH7 mRNA (PMID 33481702)
- Grape Seed Extract inhibits the reaction [Arsenic results in increased expression of NCF1 protein] (PMID 24348802)
- Melatonin inhibits the reaction [[sodium arsenite results in increased abundance of Arsenic] which results in decreased expression of NFE2L2 protein] (PMID 38229313)
- Melatonin promotes the reaction [[sodium arsenite results in increased abundance of Arsenic] which results in increased expression of NFE2L2 protein] (PMID 35598369)
- [sodium arsenite results in increased abundance of Arsenic] which results in decreased expression of NFE2L2 mRNA (PMID 37906532)
- [sodium arsenite results in increased abundance of Arsenic] which results in decreased expression of NFE2L2 protein (PMID 37906532, 38229313)
- [sodium arsenite results in increased abundance of Arsenic] which results in increased expression of NFE2L2 protein (PMID 35598369)
- sulforaphane inhibits the reaction [[sodium arsenite results in increased abundance of Arsenic] which results in decreased expression of NFE2L2 mRNA] (PMID 37906532)
- sulforaphane inhibits the reaction [[sodium arsenite results in increased abundance of Arsenic] which results in decreased expression of NFE2L2 protein] (PMID 37906532)
- Acetylcysteine inhibits the reaction [[sodium arsenite results in increased abundance of Arsenic] which results in increased expression of NFKB1 mRNA] (PMID 32402895)
- [sodium arsenite results in increased abundance of Arsenic] which results in increased expression of NFKB1 mRNA (PMID 32402895, 36822304)
- Succimer inhibits the reaction [[sodium arsenite results in increased abundance of Arsenic] which results in increased expression of NFKB1 mRNA] (PMID 32402895)
- zingerone inhibits the reaction [[sodium arsenite results in increased abundance of Arsenic] which results in increased expression of NFKB1 mRNA] (PMID 36822304)
- N-(1,2,3,5,6,7-hexahydro-S-indacen-4-ylcarbamoyl)-4-(2-hydroxy-2-propanyl)-2-furansulfonamide inhibits the reaction [[sodium arsenite results in increased abundance of Arsenic] which results in increased expression of NLRP3 protein] (PMID 39657381)
- [sodium arsenite results in increased abundance of Arsenic] which results in increased expression of NLRP3 protein (PMID 38056122, 39657381)
- NOG protein inhibits the reaction [Arsenic results in decreased phosphorylation of NTRK2 protein] (PMID 28903487)
- NOG protein inhibits the reaction [Arsenic results in increased cleavage of PARP1 protein] (PMID 28903487)
- staurosporine aglycone inhibits the reaction [NOG protein inhibits the reaction [Arsenic results in increased cleavage of PARP1 protein]] (PMID 28903487)
- Acetaminophen inhibits the reaction [Arsenic results in decreased expression of NOS2 mRNA] (PMID 22120977)
- [sodium arsenite results in increased abundance of Arsenic] which results in increased expression of NOS2 mRNA (PMID 35307918, 36822304)
- [sodium arsenite results in increased abundance of Arsenic] which results in increased expression of NOS2 protein (PMID 39693001)
- zingerone inhibits the reaction [[sodium arsenite results in increased abundance of Arsenic] which results in increased expression of NOS2 mRNA] (PMID 36822304)
- Acetaminophen inhibits the reaction [Arsenic results in decreased expression of NOS3 mRNA] (PMID 22120977)
- Arsenic inhibits the reaction [[sodium arsenite results in increased abundance of Arsenic] which results in decreased expression of NOS3 protein] (PMID 33026618)
- [sodium arsenite results in increased abundance of Arsenic] which results in decreased expression of NOS3 protein (PMID 33026618)
- Grape Seed Extract inhibits the reaction [Arsenic results in increased expression of NOX4 protein] (PMID 24348802)
- [sodium arsenite results in increased abundance of Arsenic] which results in decreased expression of NPHS1 protein (PMID 36822304)
- zingerone inhibits the reaction [[sodium arsenite results in increased abundance of Arsenic] which results in decreased expression of NPHS1 protein] (PMID 36822304)
- Cyclosporine inhibits the reaction [[sodium arsenite results in increased abundance of Arsenic] which results in increased expression of NPPA mRNA] (PMID 33481702)
- [sodium arsenite results in increased abundance of Arsenic] which results in increased expression of NPPA mRNA (PMID 33481702)
- Cyclosporine inhibits the reaction [[sodium arsenite results in increased abundance of Arsenic] which results in increased expression of NPPB mRNA] (PMID 33481702)
- [sodium arsenite results in increased abundance of Arsenic] which results in increased expression of NPPB mRNA (PMID 33481702)
- [sodium arsenite results in increased abundance of Arsenic] which results in decreased expression of ODF1 mRNA (PMID 38798119)
- [sodium arsenite results in increased abundance of Arsenic] which results in decreased expression of ODF2 mRNA (PMID 38798119)
- Ascorbic Acid inhibits the reaction [Arsenic results in decreased activity of OGDH protein] (PMID 24295472)
- diallyl trisulfide inhibits the reaction [Arsenic results in decreased activity of OGDH protein] (PMID 24295472)
- [sodium arsenite results in increased abundance of Arsenic] which results in increased expression of OGG1 mRNA (PMID 31542844)
- [[sodium arsenite results in increased abundance of Arsenic] which co-treated with Zinc deficiency] results in increased cleavage of PARP1 protein (PMID 31542844)
- Exenatide inhibits the reaction [[sodium arsenite results in increased abundance of Arsenic] which affects the localization of PDX1 protein] (PMID 39657381)
- N-(1,2,3,5,6,7-hexahydro-S-indacen-4-ylcarbamoyl)-4-(2-hydroxy-2-propanyl)-2-furansulfonamide inhibits the reaction [[sodium arsenite results in increased abundance of Arsenic] which affects the localization of PDX1 protein] (PMID 39657381)
- [sodium arsenite results in increased abundance of Arsenic] which affects the expression of PDX1 mRNA (PMID 31542844)
- [sodium arsenite results in increased abundance of Arsenic] which affects the localization of PDX1 protein (PMID 39657381)
- Zinc deficiency affects the reaction [[sodium arsenite results in increased abundance of Arsenic] which affects the expression of PDX1 mRNA] (PMID 31542844)
- [sodium arsenite results in increased abundance of Arsenic] which results in increased expression of PECAM1 protein (PMID 37999580)
- [sodium arsenite results in increased abundance of Arsenic] which results in decreased expression of PRM1 mRNA (PMID 38798119)
- [sodium arsenite results in increased abundance of Arsenic] which results in decreased expression of PRM1 protein (PMID 38798119)
- nobiletin inhibits the reaction [Arsenic results in increased expression of PTGS2 protein] (PMID 36850985)
- [sodium arsenite results in increased abundance of Arsenic] which results in increased expression of PTGS2 mRNA (PMID 36822304)
- zingerone inhibits the reaction [[sodium arsenite results in increased abundance of Arsenic] which results in increased expression of PTGS2 mRNA] (PMID 36822304)
- [Arsenic co-treated with Cadmium co-treated with Lead] results in decreased expression of PTHLH protein (PMID 23604592)
- N-(1,2,3,5,6,7-hexahydro-S-indacen-4-ylcarbamoyl)-4-(2-hydroxy-2-propanyl)-2-furansulfonamide inhibits the reaction [[sodium arsenite results in increased abundance of Arsenic] which results in increased expression of PYCARD protein] (PMID 39657381)
- [sodium arsenite results in increased abundance of Arsenic] which results in increased expression of PYCARD protein (PMID 39657381)
- Cyclosporine inhibits the reaction [[sodium arsenite results in increased abundance of Arsenic] which results in increased expression of RCAN1 mRNA] (PMID 33481702)
- [sodium arsenite results in increased abundance of Arsenic] which results in increased expression of RCAN1 mRNA (PMID 33481702)
- Apigenin inhibits the reaction [[Arsenic Trioxide results in increased abundance of Arsenic] which results in increased expression of RELA protein] (PMID 37730986)
- [Arsenic Trioxide results in increased abundance of Arsenic] which results in increased expression of RELA protein (PMID 37730986)
- diallyl trisulfide inhibits the reaction [Arsenic results in increased expression of RELA protein] (PMID 25062976)
- [sodium arsenite results in increased abundance of Arsenic] which results in increased expression of RELA protein (PMID 38056122)
- Melatonin inhibits the reaction [[sodium arsenite results in increased abundance of Arsenic] which results in increased expression of SIRT1 protein] (PMID 35598369, 38229313)
- [sodium arsenite results in increased abundance of Arsenic] which results in increased expression of SIRT1 protein (PMID 35598369, 38229313)
- [Oxygen deficiency co-treated with Arsenic] results in decreased expression of SLBP protein (PMID 37021545)
- Arsenic inhibits the reaction [SLC13A4 protein affects the transport of Sulfates] (PMID 16129486)
- Exenatide inhibits the reaction [[sodium arsenite results in increased abundance of Arsenic] which affects the localization of SLC2A2 protein] (PMID 39657381)
- N-(1,2,3,5,6,7-hexahydro-S-indacen-4-ylcarbamoyl)-4-(2-hydroxy-2-propanyl)-2-furansulfonamide inhibits the reaction [[sodium arsenite results in increased abundance of Arsenic] which affects the localization of SLC2A2 protein] (PMID 39657381)
